MNXR136868: hydroxyacyl-coa dehydrogenase (c5:0)

Reaction: 3-hydroxypentanoyl-coa + NAD(+) = 3-oxopentanoyl-coa + NADH
Not balanced or not checked.
Compounds:
- 3-hydroxypentanoyl-coa (MNXM10037; seedM:cpd16641)
- NAD(+) (MNXM8; chebi:57540), C21H26N7O14P2, charge -1, SMILES NC(=O)C1=CC=C[N+]([C@@H]2O[C@H](COP(=O)([O-])OP(=O)([O-])OC[C@H]3O[C@@H](N4C=NC5=C4N=CN=C5N)[C@H](O)[C@@H]3O)[C@@H](O)[C@H]2O)=C1
- 3-oxopentanoyl-coa (MNXM10118; seedM:cpd16642)
- NADH (MNXM10; chebi:57945), C21H27N7O14P2, charge -2, SMILES NC(=O)C1=CN([C@@H]2O[C@H](COP(=O)([O-])OP(=O)([O-])OC[C@H]3O[C@@H](N4C=NC5=C4N=CN=C5N)[C@H](O)[C@@H]3O)[C@@H](O)[C@H]2O)C=CC1

The same reaction in each source database:
- ModelSEED rxn12284 (hydroxyacyl-coa dehydrogenase (c5:0); C5:0-3HYDROXYCOA-DEHYDROGENASE-RXN): NAD + 3-hydroxypentanoyl-coa = NADH + 3-oxopentanoyl-coa
